EIF4A1P2 (Homo sapiens): relations recorded in Comparative Toxicogenomics Database

EIF4A1P2 is affected by methylparaben [PMID 31745603].